MNXR133637: (S)-2-hydroxy-acid oxidase

Reaction: (S)-mandelate (MNXM726677) + O2 (MNXM735438) = H2O2 (MNXM732620) + phenylglyoxylate (MNXM764)
Mass and charge balanced.
EC numbers: 1.1.3.15 ((S)-2-hydroxy-acid oxidase)

The same reaction in each source database:
- SABIO-RK 8029: O2 + (S)-Mandelate = H2O2 + alpha-Oxo-benzeneacetic acid
